SH2B3 (SH2B adaptor protein 3)
Homo sapiens, PhosphoSitePlus regulatory sites

Protein type: Adaptor/scaffold
UniProt: Q9UQQ2

Modified sites with a known effect (1):
- S150 phosphorylation: RHIFRRRsAGELPAA | function: molecular association, regulation | process: signaling pathway regulation | protein binding: 14-3-3 zeta (induced) | note: silencing of 14-3-3 enhances tumor growth in Nod-SCID mice injected with OVCAR5 cells expressing LNK | PMID 24704825
